(2R,3S,11R)-aszonalenin + acetyl-CoA = (2R,3S,11R)-acetylaszonalenin + CoA
Rhea reaction RHEA:73191

Left side:
- (2R,3S,11R)-aszonalenin [(2R,3S,11R)-aszonalenin zwitterion]: CHEBI:192681; formula C23H23N3O2, charge 0; SMILES C=CC(C)(C)[C@]12C[C@@H]3C([O-])=[NH+]c4ccccc4C(=O)N3[C@H]1Nc1ccccc12
- acetyl-CoA [acetyl-CoA(4−)]: CHEBI:57288; formula C23H34N7O17P3S, charge -4; SMILES CC(=O)SCCNC(=O)CCNC(=O)[C@H](O)C(C)(C)COP(=O)([O-])OP(=O)([O-])OC[C@H]1O[C@@H](n2cnc3c(N)ncnc32)[C@H](O)[C@@H]1OP(=O)([O-])[O-]
Right side:
- (2R,3S,11R)-acetylaszonalenin [(2R,3S,11R)-acetylaszonalenin zwitterion]: CHEBI:192682; formula C25H25N3O3, charge 0; SMILES C=CC(C)(C)[C@]12C[C@@H]3C([O-])=[NH+]c4ccccc4C(=O)N3[C@H]1N(C(C)=O)c1ccccc12
- CoA [coenzyme A(4−)]: CHEBI:57287; formula C21H32N7O16P3S, charge -4; SMILES CC(C)(COP(=O)([O-])OP(=O)([O-])OC[C@H]1O[C@@H](n2cnc3c(N)ncnc32)[C@H](O)[C@@H]1OP(=O)([O-])[O-])[C@@H](O)C(=O)NCCC(=O)NCCS
Reaction SMILES (left to right): [H][C@]12C[C@]3(C(C)(C)C=C)C4=CC=CC=C4N[C@]3([H])N1C(=O)C1=CC=CC=C1/[NH+]=C\2[O-].CC(=O)SCCNC(=O)CCNC(=O)[C@H](O)C(C)(C)COP(=O)([O-])OP(=O)([O-])OC[C@H]1O[C@@H](N2C=NC3=C2N=CN=C3N)[C@H](O)[C@@H]1OP(=O)([O-])[O-]>>[H][C@]12N(C(C)=O)C3=CC=CC=C3[C@@]1(C(C)(C)C=C)C[C@]1([H])/C([O-])=[NH+]\C3=CC=CC=C3C(=O)N21.CC(C)(COP(=O)([O-])OP(=O)([O-])OC[C@H]1O[C@@H](N2C=NC3=C2N=CN=C3N)[C@H](O)[C@@H]1OP(=O)([O-])[O-])[C@@H](O)C(=O)NCCC(=O)NCCS
Status: approved, chemically balanced.
Cross-references: MetaCyc RXN-15669

Enzymes curated in Swiss-Prot (1 proteins, 1 organisms):
- Aspergillus fischeri (strain ATCC 1020 / DSM 3700 / CBS 544.65 / FGSC A1164 / JCM 1740 / NRRL 181 / WB 181) (Neosartorya fischeri): anaAT, O-acetyltransferase anaAT (A1DN11; physiological direction left-to-right; experimental; PMID:19001367, PMID:20165805)

Literature: PMID:20024094, PMID:19001367, PMID:20165805
